Graphic representation of GNPDAs’ role in producing energy and lipid synthesis
The Possible Roles of Glucosamine-6-Phosphate Deaminases in Ammonium Metabolism in Cancer. Roberto Lara-Lemus, et al. Int J Mol Sci. 2024 Nov;25(22). PMC11593775, F2

Graphic representation of GNPDAs’ role in producing energy and lipid synthesis. GNPDAs provide Fru6P for glycolytic pathways and ATP production. Fru6P is phosphorylated by Phosphofructokinase 1 (FFK1), yielding Fru1,6 biphosphate (Fru1, 6 bi P). Aldolase produces glyceraldehyde three phosphate (GAP) and dihydroxyacetone phosphate (DHAP). The glycolytic pathway generates ATP and pyruvate, which can enter the tricarboxylic cycle. Acetyl-coenzyme A (AcCoA) is the precursor of fatty acid synthase. The glycerol required for triacylglycerols is obtained from oxidation of DHAP into glycerol 3-phosphate (G3P). Increased GlcNAc6P activates GNPDAs

Automatic matches of the figure's words to Homo sapiens gene names (unchecked): ATP8A2, WDTC1, ZBTB22, GDF10, HSPA5, RASA1, RGS6, GNPDA1, GNPDA2, TMED7, LINC01194
